Corticotropin-releasing hormone
Bos taurus pathway, WikiPathways WP3265
This pathway was inferred from Homo sapiens pathway WP2355 with a 96.0% conversion rate.
Classified as: Parkinson's disease; anxiety disorder; corticotropin-releasing hormone signaling pathway; anorexia nervosa; major depressive disorder

Corticotropin-releasing hormone (CRH) is a neuropeptide secreted abundantly in the paraventricular nucleus of the hypothalamus, amygdala, cerebral cortex and cerebellum in the central nervous system It is also expressed in adrenal gland, placenta, testis, spleen, gut, thymus and skin . CRH is the principal mediator of endocrine stress response . CRH also plays a significant role in inflammatory responses , hemodynamic actions , stromal cell decidualization during estrus cycle , implantation of blastocyst , maintenance of pregnancy, onset of labor  and neuroprotection . Excess secretion of CRH during severe depression and its association with increased levels of cortisol have been observed . CRH has also been reported to be involved in anxiety disorders , anorexia nervosa . Decrease in cortical CRH content has been observed in Alzheimer's disease  and Parkinson's disease .

The actions of CRH are mediated through class II/secretin-like family type of G-protein coupled receptor (GPCR) called the CRH receptors (CRHR) . CRH is a high affinity ligand of CRHR1 and also binds to CRHR2 but with lower affinity . CRH receptors do not have any intrinsic kinase activity and transduce the signal via the heterotrimeric G-proteins . The CRH receptors are rapidly desensitized by G-protein-coupled receptor kinase (GRK) and β-arrestin mechanisms in the presence of high concentrations of CRH . Binding of CRH to CRH receptor induces a conformational change in the receptor by activating it. This further activates Gα-subunit and its subsequent dissociation from the Gβγ dimer. CRH receptors on interaction with Gα-subunit of different G-proteins such as Gαs, Gαi/o, Gαq/11 activate numerous downstream signaling cascades and result in the induction of various cellular responses . The pathways that are activated upon CRH stimulation are: Adenylate cyclase/cAMP/PKA, PLC/PKC, ERK/MAPK, PI3K-AKT and NF-kappa B. 

CRH binding to CRHR1 couples G-stimulatory (Gs) protein which in turn activates cAMP-dependent protein kinase (PKA). Activation of PKA leads to the phosphorylation of transcription factors like cAMP response element binding protein (CREB), which in turn increases the expression of pro-opiomelanocortin (POMC) gene and the release of POMC-derived peptides, adrenocorticotropic hormone (ACTH) and β-endorphin. ACTH, in turn, stimulates the secretion of glucocorticoids from adrenal glands and thereby mediates changes associated with stress response . CREB also regulates genes containing the Ca2+/cAMP response element such as FOS . The activation of cAMP by CRH induces the mRNA expression and transcription of orphan nuclear receptors NR4A1 and NR4A2, which in turn transcriptionally activates the expression of POMC . Activation of cAMP/PKA can also induce the expression of enzymes involved in dehydroepiandrosterone sulfate and cortisol production . The biological functions of CRH are also mediated by MAPK family, in particular MAPK1/3 and MAPK14. MAPK1/3 mediates activation of transcription factors NR4A1 and NR4A2 and induction of POMC in corticotrophs . MAPK14 is involved in CRH-induced inhibition of IL-18 expression in human keratinocytes . The CRHR1/PKA/ERK signaling activate the transcription factors - ELK1 , SP1 and TFAP2A. SP1 and TFAP2A up-regulates the expression of ADRBK2, which causes the desensitization of CRHR1 receptors .

The PLC/PKC pathway is activated by coupling of the CRH receptors to the Gαq/11 proteins. This cascade stimulates the formation of IP3 and contributes to the mobilization of intracellular calcium. Calcium is involved in the transcription regulation of FOS as well as NR4A1 and NR4A2 through CAMK2A. PLC/PKC is involved in the activation of AP-1 complex and subsequent transcriptional regulation of genes involved in keratinocyte differentiation and proliferation – KRT1, KRT14 and IVL . This cascade also inhibits the expression of CYP11A1 and HSD3B1, the genes involved in progesterone synthesis in placental trophoblasts . 
Another important signaling pathway activated upon CRH stimulation is the nitric oxide (NO)/cGMP, involved in the control of vascular tone . In human keratinocytes, upon CRH stimulation, NFKBIA degradation is diminished and the activity of NFKB is inhibited resulting in the down-regulation of NFKB-dependant genes IL2 and HSP90AA1 and inhibition of cell proliferation . The gene involved in cell survival, BCL2 is transcriptionally regulated via the PI3K/AKT . 
Please access this pathway at NetSlim database.

NetPath - Corticotropin-releasing hormone.  NetPath (http://www.netpath.org) is a collaborative project between PandeyLab at Johns Hopkins University (http://pandeylab.igm.jhmi.edu) and the Institute of Bioinformatics (http://www.ibioinformatics.org).  If you use this pathway, you must cite the NetPath website until the pathway is published.

How the pathway is wired (the order is not curated; it follows the arrows of the diagram):
1. CRH leads to CRHBP
2. CRHR1 {S301, S412, S386} leads to PTK2 {P} (dashed line)
3. CRHR1 {S301, S412, S386} leads to GNA11 + GNAO1 + GNAS
4. CRHR1 {S301, S412, S386} leads to BIKBA (NFKBIA) {PC} + GNAQ (dashed line)
5. CRHR1 {S301, S412, S386} leads to PI3K (dashed line)
6. CRHR1 {S301, S412, S386} leads to CASP9 {PC} [mitochondria] + GNAZ + ERN1 {P} [endoplasmic reticulum] (dashed line)
7. GNA11 leads to (CRHR1 {S537}, PLCG2 {P}, PLCG1 {P}) (dashed line)
8. BIKBA (NFKBIA) {PC} leads to Degradation and dissociation of NFKBs (dashed line)
9. BIKBA (NFKBIA) {PC} leads to RELA (dashed line)
10. BIKBA (NFKBIA) {PC} leads to NFKB1 (dashed line)
11. RELA leads to RELA (dashed line)
12. RELA leads to NFKB1
13. NFKB1 leads to NFKB1 (dashed line)
14. NFKB1 leads to NFKB1
15. PI3K leads to AKT1 {S473} (dashed line)
16. AKT1 {S473} leads to GSK3B {S9} (dashed line)
17. AKT1 {S473} -> BCL2 (transcription/translation) (dashed line)
18. GSK3B {S9} leads to CTNNB1 (dashed line)
19. CTNNB1 leads to CTNNB1 (dashed line)
20. CTNNB1 leads to TCF7L2 (TCF4)
21. TCF7L2 (TCF4) leads to Neuronal survival (dashed line)
22. BCL2 leads to Cell survival (dashed line)
23. CASP9 {PC} [mitochondria] leads to CASP3 {PC} (dashed line)
24. CASP3 {PC} leads to PARP1 {PC}
25. CRHR2 leads to PRKAA2 {T172} (dashed line)
26. CRHR2 leads to PI3K (dashed line)
27. PRKAA2 {T172} leads to ACACA {S80} (dashed line)
28. ACACA {S80} leads to Fatty acid oxidation (dashed line)
29. (CRHR2, CRH, CRHR1 {S301, S412, S386}) leads to (CRHR2, CRH, CRHR1 {T399}) (dashed line)
30. CRHR2 leads to CRH [vesicle] (dashed line)
31. CRHR1 {T399} leads to GRK6
32. CRHR1 {T399} leads to CRH [vesicle] (dashed line)
33. ECE1 leads to ECE1 [vesicle] (dashed line)
34. ECE1 [vesicle] leads to Recycling of receptors (dashed line)
35. GNAS leads to NOS3 (dashed line)
36. cAMP leads to RAPGEF3 (dashed line)
37. cAMP leads to PRKA (dashed line)
38. RAPGEF3 leads to RAP1B (dashed line)
39. RAP1B leads to BRAF (dashed line)
40. BRAF leads to MAP2K1 (dashed line)
41. MAP2K1 leads to (MAPK3 {T202, T204}, MAPK1 {Y187, Y185}) (dashed line)
42. (MAPK3 {T202, T204}, MAPK1 {Y187, Y185}) -- SP1 + ELK1 + PRKA (this step -> CXCL8 (transcription/translation); this step -> NR4A2 (transcription/translation))
43. (MAPK3 {T202, T204}, MAPK1 {Y187, Y185}) <-> PI3K (dashed line)
44. PRKA leads to RAP1B (dashed line)
45. PRKA leads to Calcium + GSK3B {S9} (dashed line)
46. PRKA leads to MAPK14 {Y182, T180} (dashed line)
47. PRKA leads to PRKA (dashed line)
48. cGMP leads to Placental vessel vasodilation (dashed line)
49. Calcium leads to CAMK2A (dashed line)
50. Calcium leads to (PRKCQ {P}, PRKCI {P}, PRKCB {P}, PRKCA {P}) (dashed line)
51. Calcium -> FOS (transcription/translation) (dashed line)
52. (PRKCQ {P}, PRKCI {P}, PRKCB {P}, PRKCA {P}) leads to (JUNB, FOSL1, JUP, FOSL2, FOS, FOSB) (dashed line)
53. MAPK14 {Y182, T180} -> TLR4 + VEGF release in mast cells FASL release in PC12 cells (transcription/translation) (dashed line)
54. TLR4 leads to Pro-inflammatory cytokine production (dashed line)
55. PRKA leads to CREB1 {S133} (dashed line)
56. CREB1 {S133} -> FOS (transcription/translation) (this step -> POMC (transcription/translation); this step -> GJA1 (transcription/translation))
57. NOS3 leads to NO (dashed line)
58. GNAQ leads to (CRHR1 {S537}, PLCG2 {P}, PLCG1 {P}) (dashed line)
59. (GNB5, GNB3, GNB2, GNB1, G-gamma) inhibits CACNA1H
60. (GNB5, GNB3, GNB2, GNB1, G-gamma) leads to ADRBK2 (GRK3)
61. ADRBK2 (GRK3) leads to CRHR1 {T399}
62. PM <-> CY
63. PM <-> EN
64. CY <-> PM
65. ADRBK2 (GRK3) leads to ADRBK2 (GRK3) (dashed line)
66. (ARRB1, ARRB2) leads to (ARRB1, ARRB2) (dashed line)
67. (ARRB1, ARRB2) leads to CRHR2
68. (ARRB1, ARRB2) leads to CRHR1 {T399}
69. PIP2 leads to IP3 + DAG (promoted by (CRHR1 {S537}, PLCG2 {P}, PLCG1 {P}))
70. IP3 leads to Calcium (dashed line)
71. DAG inhibits PRKCD {P} (dashed line)
72. DAG leads to (PRKCQ {P}, PRKCI {P}, PRKCB {P}, PRKCA {P}) (dashed line)
73. CY <-> NU
74. CASP12 {PC} leads to CASP3 {PC}
75. ERN1 {P} [endoplasmic reticulum] leads to MAP3K5 {P} [endoplasmic reticulum] (dashed line)
76. MAP3K5 {P} [endoplasmic reticulum] leads to MAPK8 {T183, Y185} (dashed line)
77. NR4A1 leads to NR4A1 (dashed line)
78. SP1 leads to SP1 (dashed line)
79. SP1 -> ADRBK2 (GRK3) (transcription/translation) (dashed line)
80. TFAP2A leads to TFAP2A (dashed line)
81. TFAP2A -> ADRBK2 (GRK3) (transcription/translation) (dashed line)
82. MAPK9 {T183, Y185} leads to Apoptosis in Microglial cells Hippocampal neurons Prostate cancer cells (promoted by PARP1 {PC}; dashed line)
83. NCOA2 leads to NR4A1
84. FOS -> GJA1 (transcription/translation)
85. GJA1 leads to Increased gap junctions Neuroprotection (dashed line)
86. TBX19 leads to NR4A1
87. (NCOA2, TRIM28, NR4A1, NR4A2, TBX19) -> POMC (transcription/translation)
88. POMC leads to ACTH production (dashed line)
89. AP-1 complex -> KRT1 (transcription/translation) (dashed line)
90. AP-1 complex -> IVL (transcription/translation) (dashed line)
91. HSP90AA1 leads to Inhibits Cell proliferation (dashed line)
92. HSD3B (HSD3B1) leads to Inhibits Progesterone synthesis in Placental trophoblasts (dashed line)
93. CXCL8 leads to Proinflammatory effect in leukocytes (dashed line)

Also drawn, without a connecting line: ARRB2; ARRB1; PRKCD {P}; RAF1; PRKCA {P}; MAPK1 {Y187, Y185}; PRKCB {P}; MAPK3 {T202, T204}; PRKCI {P}; PRKCQ {P}; NR4A2

Members (89): PRKCQ, JUNB, PRKAA2, FOSL1, TLR4, SP1, NCOA2, CRHBP, NR4A1, JUP, CRH, IL18, ACACA, FOSL2, RHOA, CACNA1H, PTK2, FOS, CXCL8, FOSB, NOS3, TRIM28, PRKCI, PRKCD, HSD3B1, TCF4, TFAP2A, CTNNB1, MAPK3, IL2, KRT1, MAPK9, NR4A2, CRHR2, MAPK1, CYP11A1, HSP90AA1, IVL, CRHR1, RAPGEF3, KRT14, TGFB1, RAF1, RELA, PRKCB, PRKCA, GNAQ, CREB1, GNB5, GNB3, GNB2, GNB1, GRK3, GNA11, GNAO1, GNAS, GNAI2, GNAI1, MAP2K1, BRAF, RAP1B, PLCG2, PLCG1, GSK3B, PARP1, CASP9, CASP3, MAPK8, MAP3K5, ERN1, CYP21A2, LOC787628, STAR, CAMK2A, GRK6, ECE1, NFKBIA, GJA1, ARRB1, LOC514658, ARRB2, BCL2, AKT1, POMC, GNAZ, ELK1, TBX19, NFKB1, MAPK14

Compounds: cAMP, DAG, IP3, PIP2, Calcium

Diagram labels: Corticotropin-Releasing Hormone Signaling Pathway; Regulation of CRH; LEGEND; Desensitization; Protein; mRNA; pathway; Enzyme complex; Protein-protein interaction; Leads to through unknown mechanism; Positive regulation of gene expression; Negative regulation of gene expression; Auto catalysis; Label; Acetylation; Deacetylation; Phosphorylation; Dephosphorylation; Sumoylation; Clathrin and arrestin mediated endocytosis; Desumoylation; Ubiquitination; Deubiquitination; Methylation; Demethylation; Palmitoylation; Proteolytic cleavage; Activation; Inhibition; Activated in keratinocytes thymocytes; Transport; Induced catalysis; Translocation; Cytoplasm; Extracellular; Endosome; Endoplasmic reticulum; Inhibited in melanocytes pituitary corticotrophs pituitary tumor cells; Golgi apparatus; Mitochondrion; Nucleus; Plasma membrane; ACTH production